CAAX prenyl protease 1 (STE24, YJR117W, UniProt P47154); also called A-factor-converting enzyme, Prenyl protein-specific endoprotease 1, PPSEP 1

Organism: Saccharomyces cerevisiae S288C
EC: 3.4.24.84
Location: Endoplasmic reticulum membrane; Multi-pass membrane protein
General function: Posttranslational modification, protein turnover, chaperones
Specific function: Proteolytically removes the C-terminal three residues of farnesylated A-factor mating pheromone. Also acts to cleave the N- terminal extension of the pheromone. Does not act on Ras

Reactions:
protein <=> conjugated protein [endoplasmic reticulum] (PMID 15946942, 1763050)

Gene Ontology:
Component: cell part; membrane
Function: hydrolase activity; peptidase activity; peptidase activity, acting on L-amino acid peptides; endopeptidase activity; metalloendopeptidase activity; catalytic activity
Process: macromolecule metabolic process; protein metabolic process; proteolysis; metabolic process

References:
PMID 9015299, PMID 8641269, PMID 9065405, PMID 9700155, PMID 9725832, PMID 10692417, PMID 10825201, PMID 9736709, PMID 14562106, PMID 16847258